Organism: Homo sapiens

Complexes listed under this subunit:
1. [this subunit] x2 [PDB; PDB:7vt0, PDB:3wsy]

Subunit: SORL1